Organism: Chlamydia caviae (strain ATCC VR-813 / DSM 19441 / 03DC25 / GPIC) (Chlamydophila caviae)

Sub-pathway: 5-aminolevulinate from L-glutamyl-tRNA(Glu)
Step 1 of 2: Glutamyl-tRNA reductase, gene hemA (CCA_00028), UniProt Q824W1, EC 1.2.1.70
  (S)-4-amino-5-oxopentanoate + tRNA(Glu) + NADP(+) = L-glutamyl-tRNA(Glu) + NADPH + H(+) [RHEA:12344]
  Function: Catalyzes the NADPH-dependent reduction of glutamyl-tRNA(Glu) to glutamate 1-semialdehyde (GSA).
  Evidence for the pathway: by sequence model
Step 2 of 2: Glutamate-1-semialdehyde 2,1-aminomutase, gene hemL (CCA_00629), UniProt Q822Q0, EC 5.4.3.8
  (S)-4-amino-5-oxopentanoate = 5-aminolevulinate [RHEA:14265]
  Cofactors: pyridoxal 5'-phosphate
  Location: Cytoplasm
  Evidence for the pathway: by sequence model

Sub-pathway: coproporphyrinogen-III from 5-aminolevulinate
Step 4 of 4: Uroporphyrinogen decarboxylase, gene hemE (CCA_00878), UniProt Q821R0, EC 4.1.1.37
  uroporphyrinogen III + 4 H(+) = coproporphyrinogen III + 4 CO2 [RHEA:19865]
  Location: Cytoplasm
  Function: Catalyzes the decarboxylation of four acetate groups of uroporphyrinogen-III to yield coproporphyrinogen-III.
  Evidence for the pathway: by sequence model

Pathway: protoporphyrin-IX biosynthesis (porphyrin-containing compound metabolism) in Chlamydia caviae (strain ATCC VR-813 / DSM 19441 / 03DC25 / GPIC) (Chlamydophila caviae).
